MNXR190492: Acetyl-CoA:acetoacetyl-CoA transferase

Reaction: acetoacetyl-CoA (MNXM1103802) + acetate (MNXM26) = acetyl-CoA (MNXM1104266) + acetoacetate (MNXM729595)
Mass and charge balanced.
Compounds:
- acetoacetyl-CoA (MNXM1103802; chebi:57286), C25H36N7O18P3S, charge -4, SMILES CC(=O)CC(=O)SCCNC(=O)CCNC(=O)[C@H](O)C(C)(C)COP(=O)([O-])OP(=O)([O-])OC[C@H]1O[C@@H](N2C=NC3=C2N=CN=C3N)[C@H](O)[C@@H]1OP(=O)([O-])[O-]
- acetate (MNXM26; chebi:30089), C2H3O2, charge -1, SMILES CC(=O)[O-]
- acetyl-CoA (MNXM1104266; chebi:57288), C23H34N7O17P3S, charge -4, SMILES CC(=O)SCCNC(=O)CCNC(=O)[C@H](O)C(C)(C)COP(=O)([O-])OP(=O)([O-])OC[C@H]1O[C@@H](N2C=NC3=C2N=CN=C3N)[C@H](O)[C@@H]1OP(=O)([O-])[O-]
- acetoacetate (MNXM729595; chebi:13705), C4H5O3, charge -1, SMILES CC(=O)CC(=O)[O-]
EC numbers: 2.8.3.-; 2.8.3.8 (acetate CoA-transferase); 2.8.3.9 (butyrate--acetoacetate CoA-transferase)

The same reaction in each source database:
- BiGG ACACCT (Acetyl-CoA:acetoacetyl-CoA transferase): Acetoacetyl-CoA + Acetate = Acetoacetate + Acetyl-CoA
- KEGG R01359 (acetoacetyl-CoA:acetate CoA-transferase): Acetoacetyl-CoA + Acetate <=> Acetoacetate + Acetyl-CoA
- MetaCyc ACETOACETYL-COA-TRANSFER-RXN: acetyl-CoA + acetoacetate <=> acetate + acetoacetyl-CoA
- Rhea 27806: acetoacetate + acetyl-CoA = acetoacetyl-CoA + acetate
- SABIO-RK 1563: Acetate + Acetoacetyl-CoA = Acetyl-CoA + Acetoacetate
- ModelSEED rxn00990 (Acetoacetyl-CoA:acetate CoA-transferase; R01359; acetoacetyl-coa transferase; acetyl-CoA:acetoacetyl-CoA transferase): Acetate + Acetoacetyl-CoA = Acetyl-CoA + Acetoacetate
- VMH ACACCTr: Acetate + Acetoacetyl-CoA => Acetyl-CoA + Acetoacetate
